Organism: Bifidobacterium animalis subsp. lactis (strain AD011)

Sub-pathway: AMP from IMP
Step 1 of 2: Adenylosuccinate synthetase, gene purA (BLA_0120), UniProt B8DVC2, EC 6.3.4.4
  IMP + L-aspartate + GTP = N(6)-(1,2-dicarboxyethyl)-AMP + GDP + phosphate + 2 H(+) [RHEA:15753]
  Cofactors: Mg(2+)
  Location: Cytoplasm
  Function: Plays an important role in the de novo pathway of purine nucleotide biosynthesis. Catalyzes the first committed step in the biosynthesis of AMP from IMP.
  Evidence for the pathway: by sequence model

Pathway: AMP biosynthesis via de novo pathway (purine metabolism) in Bifidobacterium animalis subsp. lactis (strain AD011).
